Target: ACVR1B+ACVR2A+CRIPTO
Organism: Homo sapiens
Identifier: complex of P13385_P27037_P36896

Regulation collected from pathway and interaction resources:
Signalling regulators without a cited paper, each acts on ACVR1B+ACVR2A+CRIPTO: NODAL [CellPhoneDB]

Intercellular roles and location: cell surface, plasma membrane, receptor, transmembrane